Hydroxydocosapentaenoates
=========================

SwissLipids class SLM:000508845.
Parent class: Docosanoid derivatives
ChEBI: CHEBI:133654
Lipid structures in the class: 2